Pathway figure: Top 2 activated canonical pathways
Paper: RNA-Seq based genome-wide analysis reveals loss of inter-chromosomal regulation in breast cancer. Jesús Espinal-Enríquez, et al. Sci Rep. 2017;7:1760. PMC5431987, Figure 7
Text mining of the figure suggests these Homo sapiens genes: CDK7, CDK11A, CDK6, CDK15, CDKL5, CDK4, CDK5, CDK17, CDK18, CDK3, CDK20, CDK14, CDK2, CDK19, CDK11B, CDK9, CDK10, CDK16, CDK1, CDK12, CDKL4, CDK8, CDKL3, CDK13, CDKL2, CDKL1

Caption: Top 2 activated canonical pathways. (A) Role of BRCA1 in DNA damage pathway. (B) Estrogen-mediated S-phase entry pathway. The molecules are depicted according to the standard color code of this manuscript. Notice that both pathways are consistent with cell cycle progression, a typical hallmark of cancer.
